Oxidative Phosphorylation in Pseudomonas aeruginosa PAO1
Subsystem of Published model iMO1056, a genome-scale metabolic model of Pseudomonas aeruginosa PAO1. It holds 9 reactions and 35 genes.
The model file names no subsystems; reactions are grouped by the subsystem or pathway that their identifiers have in BiGG, VMH, KEGG or MetaCyc, so a group may be only a fragment of its pathway.

1. ATP synthase (four protons for one ATP) (ATPS4r), EC 3.6.3.14
   ADP [cytosol] + 4 H+ [extracellular] + Phosphate [cytosol] ⇌ ATP [cytosol] + H2O [cytosol] + 3 H+ [cytosol]
   Genes: fliI [PA1104] or PA1697 or (atpA [PA5556] and atpB [PA5560] and atpC [PA5553] and atpD [PA5554] and atpE [PA5559] and atpF [PA5558] and atpG [PA5555] and atpH [PA5557] and atpI [PA5561])

2. cytochrome oxidase bo3 (ubiquinol-8: 2.5 protons) (CYTBO3)
   2.5 H+ [cytosol] + 0.5 O2 [cytosol] + Ubiquinol-8 [cytosol] → H2O [cytosol] + 2.5 H+ [extracellular] + Ubiquinone-8 [cytosol]
   Genes: cyoA [PA1317] and cyoB [PA1318] and cyoC [PA1319] and cyoD [PA1320] and cyoE [PA1321]

3. formate dehydrogenase (quinone-8: 2 protons) (FDH2), EC 1.2.2.1
   Formate [cytosol] + 3 H+ [cytosol] + Ubiquinone-8 [cytosol] → CO2 [cytosol] + 2 H+ [extracellular] + Ubiquinol-8 [cytosol]
   Genes: fdnI [PA4810] and fdnH [PA4811] and fdnG [PA4812]

4. glycerol-3-phosphate dehydrogenase (ubiquinone-8) (G3PD5)
   sn-Glycerol 3-phosphate + Ubiquinone-8 → Dihydroxyacetone phosphate + Ubiquinol-8  (cytosol)
   Genes: PA3025 or glpD [PA3584]

5. Nitrate reductase (Ubiquinol-8) (NO3R1)
   2 H+ [cytosol] + Nitrate [cytosol] + Ubiquinol-8 [cytosol] → H2O [cytosol] + 2 H+ [extracellular] + Nitrite [cytosol] + Ubiquinone-8 [cytosol]
   Genes: napA [PA1174] or (narG [PA3875] and narH [PA3874] and narI [PA3872] and narJ [PA3873])

6. pyruvate oxidase (POX)
   H2O + Pyruvate + Ubiquinone-8 → Acetate + CO2 + Ubiquinol-8  (cytosol)
   Genes: poxB [PA5297]

7. succinate dehyrdogenase (SUCD4)
   FADH2 + Ubiquinone-8 ⇌ FAD + Ubiquinol-8  (cytosol)
   Genes: sdhA [PA1583] and sdhB [PA1584] and sdhC [PA1581] and sdhD [PA1582]

8. NAD(P) transhydrogenase (THD2), EC 1.6.1.1
   2 H+ [extracellular] + NADH [cytosol] + NADP+ [cytosol] → 2 H+ [cytosol] + NAD+ [cytosol] + NADPH [cytosol]
   Genes: pntAA [PA0195] and pntB [PA0196]

9. thioredoxin reductase (NADPH) (TRDR), EC 1.6.4.5, 1.8.1.9
   H+ + NADPH + Oxidized thioredoxin → NADP+ + Reduced thioredoxin  (cytosol)
   Genes: trxB1 [PA2616] or trxB2 [PA0849]